Left side:
- 1-hexadecanoyl-2-glutaroyl-sn-glycero-3-phosphocholine [2-O-glutaroyl-1-O-palmitoyl-sn-glycero-3-phosphocholine(1−)]: CHEBI:77756; formula C29H55NO10P, charge -1; SMILES CCCCCCCCCCCCCCCC(=O)OC[C@H](COP(=O)([O-])OCC[N+](C)(C)C)OC(=O)CCCC(=O)[O-]
- H2O [water]: CHEBI:15377; formula H2O, charge 0; SMILES O
Right side:
- glutarate [glutarate(2−)]: CHEBI:30921; formula C5H6O4, charge -2; SMILES O=C([O-])CCCC(=O)[O-]
- 1-hexadecanoyl-sn-glycero-3-phosphocholine: CHEBI:72998; formula C24H50NO7P, charge 0; SMILES CCCCCCCCCCCCCCCC(=O)OC[C@@H](O)COP(=O)([O-])OCC[N+](C)(C)C
- H(+) [hydron]: CHEBI:15378; formula H, charge 1; SMILES [H+]
Reaction SMILES (left to right): CCCCCCCCCCCCCCCC(=O)OC[C@H](COP(=O)([O-])OCC[N+](C)(C)C)OC(=O)CCCC(=O)[O-].[H]O[H]>>O=C([O-])CCCC(=O)[O-].CCCCCCCCCCCCCCCC(=O)OC[C@@H](O)COP(=O)([O-])OCC[N+](C)(C)C.[H+]
Status: approved, chemically balanced.

Enzymes curated in Swiss-Prot (8 proteins, 5 organisms):
- Homo sapiens (Human): PLA2G7, Platelet-activating factor acetylhydrolase (Q13093; physiological direction left-to-right; experimental; PMID:2040620, PMID:7700381); ABHD3, Phospholipase ABHD3 (Q8WU67; physiological direction left-to-right; by similarity)
- Mus musculus (Mouse): Pla2g7, Platelet-activating factor acetylhydrolase (Q60963; physiological direction left-to-right; by similarity); Abhd3, Phospholipase ABHD3 (Q91ZH7; physiological direction left-to-right; experimental; PMID:21926997)
- Bos taurus (Bovine): ABHD3, Phospholipase ABHD3 (Q0VC00; physiological direction left-to-right; by similarity); PLA2G7, Platelet-activating factor acetylhydrolase (Q28017; physiological direction left-to-right; by similarity)
- Canis lupus familiaris (Dog) (Canis familiaris): PLA2G7, Platelet-activating factor acetylhydrolase (Q28262; physiological direction left-to-right; by similarity)
- Cavia porcellus (Guinea pig): PLA2G7, Platelet-activating factor acetylhydrolase (P70683; physiological direction left-to-right; by similarity)

Literature: PMID:7700381, PMID:21926997

These participants make up RHEA:41159: 1-hexadecanoyl-2-glutaroyl-sn-glycero-3-phosphocholine + H2O = glutarate + 1-hexadecanoyl-sn-glycero-3-phosphocholine + H(+)
